Mir669a-2 (MGI:MGI:3629622)
GO-CAM causal activity model. Organism: Mus musculus.

Annotated activities:
- Mir669a-2 acts causally upstream of or within negative regulation of skeletal muscle cell differentiation [PMID 21708977]
- Mir669a-2 acts causally upstream of or within regulation of gene expression [PMID 20708584]